# Peptide methionine sulfoxide reductase MsrA (gene MSRA, UniProt C0MBS9, HMDBP13681); also called Protein-methionine-S-oxide reductase, Peptide-methionine (S)-S-oxide reductase, Peptide Met(O) reductase

Organism: Streptococcus equi subsp. equi 4047
EC: 1.8.4.11
Specific function: Has an important function as a repair enzyme for proteins that have been inactivated by oxidation. Catalyzes the reversible oxidation-reduction of methionine sulfoxide in proteins to methionine.
Domains: PMSR (PF01625)

## Gene Ontology
Biological process: cellular protein modification process
Molecular function: peptide-methionine (S)-S-oxide reductase activity; L-methionine:thioredoxin-disulfide S-oxidoreductase activity

## References
PMID 19325880